sphinga-(4E,8Z)-dienine (cpd39145) in ModelSEED biochemistry

formula C18H36NO2, charge 1; SMILES CCCCCCCCC/C=C\CC/C=C/[C@@H](O)[C@@H]([NH3+])CO; InChIKey RTQVJTLVVBJRJG-NZDSQIAKSA-O

Synonyms: (2S,3R,4E,8Z)-1,3-dihydroxyoctadeca-4,8-dien-2-aminium; (4E,8Z)-sphinga-4,8-dienine

MetaCyc CPD-22079; ChEBI 157606

Consumed in:
- Palmitoyl-CoA + sphinga-(4E,8Z)-dienine <=> CoA + H+ + N-hexadecanoylsphinga-(4E,8Z)-dienine (rxn55908)
- Lignoceroyl-CoA + sphinga-(4E,8Z)-dienine <=> CoA + H+ + N-tetracosanoylsphinga-(4E,8Z)-dienine (rxn55909)
- ACYL-COA + sphinga-(4E,8Z)-dienine <=> CoA + H+ + a (4E,8Z)-4-sphinga-4,8-dienine ceramide (rxn60193)